# Succinate dehydrogenase-Mitochondrial respiratory chain complex II
Type: complex
Organism: Homo sapiens
Identifier: SIGNOR-C278
Members: SDHB, tri-mu-sulfido-mu3-sulfido-triiron, SDHD, SDHC, Fe2S2 iron-sulfur cluster, tetra-mu3-sulfido-tetrairon, SDHA

Targets:
1. Succinate dehydrogenase-Mitochondrial respiratory chain complex II (complex) up-regulates Respiratory electron transport chain (phenotype) (indirect). PMID 30030361
2. Succinate dehydrogenase-Mitochondrial respiratory chain complex II (complex) up-regulates the quantity of fumarate(2-) (small molecule) by chemical modification. PMID 16143825
3. Succinate dehydrogenase-Mitochondrial respiratory chain complex II (complex) up-regulates the quantity of ubiquinol-10 (small molecule) by chemical modification. PMID 28185716
4. Succinate dehydrogenase-Mitochondrial respiratory chain complex II (complex) down-regulates the quantity of coenzyme Q10 (small molecule) by chemical modification. PMID 28185716
5. Succinate dehydrogenase-Mitochondrial respiratory chain complex II (complex) down-regulates the quantity of succinate(2-) (small molecule) by chemical modification. PMID 16143825